Organism: Coxiella burnetii (strain RSA 493 / Nine Mile phase I)

Sub-pathway: lipid IV(A) from (3R)-3-hydroxytetradecanoyl-[acyl-carrier-protein] and UDP-N-acetyl-alpha-D-glucosamine
Step 2 of 6: UDP-3-O-acyl-N-acetylglucosamine deacetylase, gene lpxC (CBU_0142), UniProt Q83F11, EC 3.5.1.108
  a UDP-3-O-[(3R)-3-hydroxyacyl]-N-acetyl-alpha-D-glucosamine + H2O = a UDP-3-O-[(3R)-3-hydroxyacyl]-alpha-D-glucosamine + acetate [RHEA:67816]
  Cofactors: Zn(2+)
  Evidence for the pathway: by sequence model
Step 4 of 6: UDP-2,3-diacylglucosamine hydrolase, gene lpxH (CBU_1489), UniProt Q83BL5, EC 3.6.1.54
  UDP-2-N,3-O-bis[(3R)-3-hydroxytetradecanoyl]-alpha-D-glucosamine + H2O = 2-N,3-O-bis[(3R)-3-hydroxytetradecanoyl]-alpha-D-glucosaminyl 1-phosphate + UMP + 2 H(+) [RHEA:25213]
  Cofactors: Mn(2+)
  Location: Cell inner membrane; Peripheral membrane protein; Cytoplasmic side
  Function: Hydrolyzes the pyrophosphate bond of UDP-2,3-diacylglucosamine to yield 2,3-diacylglucosamine 1-phosphate (lipid X) and UMP by catalyzing the attack of water at the alpha-P atom. Involved in the biosynthesis of lipid A, a phosphorylated glycolipid that anchors the lipopolysaccharide to the outer membrane of the cell.
  Evidence for the pathway: by sequence model
Step 6 of 6: Tetraacyldisaccharide 4'-kinase, gene lpxK (CBU_0857), UniProt Q83D83, EC 2.7.1.130
  a lipid A disaccharide + ATP = a lipid IVA + ADP + H(+) [RHEA:67840]
  Function: Transfers the gamma-phosphate of ATP to the 4'-position of a tetraacyldisaccharide 1-phosphate intermediate (termed DS-1-P) to form tetraacyldisaccharide 1,4'-bis-phosphate (lipid IVA).
  Evidence for the pathway: by sequence model

Pathway: lipid IV(A) biosynthesis (glycolipid biosynthesis) in Coxiella burnetii (strain RSA 493 / Nine Mile phase I).
